A compound

Properties
- Formula: C8H14O8
- Exact mass: 238.0689
- Mol weight: 238.19

Classification
- Nucleotide sugars [br08020.html] > Monosaccharides vs nucleotides

The compound described above: Ketodeoxyoctonic acid
KEGG compound C21063
Also called: Ketodeoxyoctulonic acid; 3-Deoxy-D-manno-oct-2-ulopyranosonic acid

Comment
- Ketodeoxyoctulonic acid is named incorrectly.
- Ketodeoxyoctonate (open-chain)

Cross-references
- PubChem: 254816288
- PDB-CCD: KD3[PDBj] KDO[PDBj]
